Organism: Homo sapiens
Source: DIANA-TarBase

Experimentally supported targets (2):
BARHL1, REL

microRNA: hsa-miR-1268a
